dme-miR-316-5p
Drosophila melanogaster, miRTarBase

Content: experimentally tested microRNA to target interactions; genes are those of the organism named

Tested and not found to be a functional target (1):
- IA-2 (IA-2 protein tyrosine phosphatase): Luciferase reporter assay; PMID 15738385
